Deoxycholic Acid (part 1 of 11)
Homo sapiens, Comparative Toxicogenomics Database, MeSH D003840

Deoxycholic Acid results in increased expression of mRNA:
- ABCC3, ABCG5, FGF19, GPBAR1, NR1H4, SLC51A, SLC51B, SLCO1B3 (PMID 25055961)
- ATF3, HMOX1, MT1M, MT2A (PMID 32661532)
- ICAM1, SELE, VCAM1 (PMID 16582018)
- NR0B2, SCARB1 (PMID 22540009)
- ABCB11 (PMID 14684751)
- PTGS2 (PMID 18648741)

Deoxycholic Acid results in increased activity of protein:
- CASP6, CASP9 (PMID 17644113)
- ABCC3 (PMID 17569508)
- CASP3 (PMID 16573382)
- EGFR (PMID 16213893)
- HRAS (PMID 18444174)
- NR1H4 (PMID 17567710)
- NR1I2 (PMID 27871908)
- PRKCB (PMID 7705931)

Deoxycholic Acid results in decreased expression of mRNA:
- CROT, EHHADH, IGFBP1, MTTP (PMID 27089845)
- CYP7A1 (PMID 14684751)
- CYP8B1 (PMID 25055961)
- TNF (PMID 23627780)

Deoxycholic Acid results in increased expression of:
- FABP6, FGF19, SLC51A, SLC51B (PMID 22268002)
- CEBPB, PTGS2 (PMID 18444174)

Deoxycholic Acid results in increased cleavage of protein:
- LMNA, PARP1, PRKCE (PMID 17644113)
- CASP3, CASP9 (PMID 21362092)

Deoxycholic Acid results in increased expression of protein:
- ICAM1, VCAM1 (PMID 16582018)
- PRKCB, RELA (PMID 17644113)
- NR1H4 (PMID 14684751)

Deoxycholic Acid metabolite results in increased expression of mRNA:
- ABCB1, CYP2B6, CYP3A4 (PMID 27871908)

Deoxycholic Acid results in increased phosphorylation of protein:
- EGFR (PMID 14747693)
- NFKBIA (PMID 17644113)

Deoxycholic Acid binds to protein:
- GPBAR1 (PMID 23566200)
- GSTP1 (PMID 15300575)

Deoxycholic Acid results in increased secretion of protein:
- AREG (PMID 16213893)

Deoxycholic Acid metabolite results in decreased activity of protein:
- CYP3A4 (PMID 27871908)

Deoxycholic Acid results in increased localization of protein:
- RELA (PMID 17644113)

Interactions in context:
- [Glycochenodeoxycholic Acid co-treated with Deoxycholic Acid co-treated with Chenodeoxycholic Acid co-treated with Glycodeoxycholic Acid co-treated with Glycocholic Acid co-treated with Atazanavir Sulfate] results in decreased expression of ABCB1 mRNA (PMID 33819548)
- [Glycochenodeoxycholic Acid co-treated with Deoxycholic Acid co-treated with Chenodeoxycholic Acid co-treated with Glycodeoxycholic Acid co-treated with Glycocholic Acid co-treated with Tartrazine] results in decreased expression of ABCB1 mRNA (PMID 33819548)
- [6-hydroxy-5-((p- sulfophenyl)azo)-2-naphthalenesulfonic acid disodium salt co-treated with Glycochenodeoxycholic Acid co-treated with Deoxycholic Acid co-treated with Chenodeoxycholic Acid co-treated with Glycodeoxycholic Acid co-treated with Glycocholic Acid] results in increased expression of ABCB11 mRNA (PMID 34589561)
- [Glycochenodeoxycholic Acid co-treated with Deoxycholic Acid co-treated with Chenodeoxycholic Acid co-treated with Glycodeoxycholic Acid co-treated with Glycocholic Acid co-treated with 6-hydroxy-5-((p- sulfophenyl)azo)-2-naphthalenesulfonic acid disodium salt] results in increased expression of ABCB11 mRNA (PMID 33819548)
- [Glycochenodeoxycholic Acid co-treated with Deoxycholic Acid co-treated with Chenodeoxycholic Acid co-treated with Glycodeoxycholic Acid co-treated with Glycocholic Acid co-treated with Acetaminophen] results in decreased expression of ABCB11 mRNA (PMID 33819548)
- [Glycochenodeoxycholic Acid co-treated with Deoxycholic Acid co-treated with Chenodeoxycholic Acid co-treated with Glycodeoxycholic Acid co-treated with Glycocholic Acid co-treated with Triclosan] results in increased expression of ABCB11 mRNA (PMID 33819548)
- [Glycochenodeoxycholic Acid co-treated with Deoxycholic Acid co-treated with Chenodeoxycholic Acid co-treated with Glycodeoxycholic Acid co-treated with Glycocholic Acid] results in increased expression of ABCB11 mRNA (PMID 32152650, 33819548, 34589561)
- [Glycochenodeoxycholic Acid co-treated with Deoxycholic Acid co-treated with Chenodeoxycholic Acid co-treated with Glycodeoxycholic Acid co-treated with Glycocholic Acid co-treated with Acetaminophen] results in decreased expression of ABCB4 mRNA (PMID 33819548)
- [Glycochenodeoxycholic Acid co-treated with Deoxycholic Acid co-treated with Chenodeoxycholic Acid co-treated with Glycodeoxycholic Acid co-treated with Glycocholic Acid co-treated with Atazanavir Sulfate] results in decreased expression of ABCB4 mRNA (PMID 33819548)
- [Glycochenodeoxycholic Acid co-treated with Deoxycholic Acid co-treated with Chenodeoxycholic Acid co-treated with Glycodeoxycholic Acid co-treated with Glycocholic Acid co-treated with Cyclosporine] results in decreased expression of ABCB4 mRNA (PMID 33819548)
- [Glycochenodeoxycholic Acid co-treated with Deoxycholic Acid co-treated with Chenodeoxycholic Acid co-treated with Glycodeoxycholic Acid co-treated with Glycocholic Acid co-treated with nefazodone] results in increased expression of ABCB4 mRNA (PMID 33819548)
- [Glycochenodeoxycholic Acid co-treated with Deoxycholic Acid co-treated with Chenodeoxycholic Acid co-treated with Glycodeoxycholic Acid co-treated with Glycocholic Acid co-treated with Tartrazine] results in decreased expression of ABCB4 mRNA (PMID 33819548)
- [Glycochenodeoxycholic Acid co-treated with Deoxycholic Acid co-treated with Chenodeoxycholic Acid co-treated with Glycodeoxycholic Acid co-treated with Glycocholic Acid] results in increased expression of ABCB4 mRNA (PMID 33819548, 34589561)
- Deoxycholic Acid inhibits the reaction [ABCC1 protein results in increased export of 2',7'-bis-(carboxypropyl)-5(6)-carboxyfluorescein] (PMID 16101123)
- [Glycochenodeoxycholic Acid co-treated with Deoxycholic Acid co-treated with Chenodeoxycholic Acid co-treated with Glycodeoxycholic Acid co-treated with Glycocholic Acid co-treated with Acetaminophen] results in increased expression of ABCC1 mRNA (PMID 33819548)
- [Glycochenodeoxycholic Acid co-treated with Deoxycholic Acid co-treated with Chenodeoxycholic Acid co-treated with Glycodeoxycholic Acid co-treated with Glycocholic Acid co-treated with Tartrazine] results in increased expression of ABCC1 mRNA (PMID 33819548)
- [Triclosan co-treated with Glycochenodeoxycholic Acid co-treated with Deoxycholic Acid co-treated with Chenodeoxycholic Acid co-treated with Glycodeoxycholic Acid co-treated with Glycocholic Acid] results in increased expression of ABCC11 mRNA (PMID 34589561)
- [Glycochenodeoxycholic Acid co-treated with Deoxycholic Acid co-treated with Chenodeoxycholic Acid co-treated with Glycodeoxycholic Acid co-treated with Glycocholic Acid co-treated with 6-hydroxy-5-((p- sulfophenyl)azo)-2-naphthalenesulfonic acid disodium salt] results in increased expression of ABCC2 mRNA (PMID 33819548)
- [Glycochenodeoxycholic Acid co-treated with Deoxycholic Acid co-treated with Chenodeoxycholic Acid co-treated with Glycodeoxycholic Acid co-treated with Glycocholic Acid co-treated with Acetaminophen] results in decreased expression of ABCC2 mRNA (PMID 33819548)
- [Glycochenodeoxycholic Acid co-treated with Deoxycholic Acid co-treated with Chenodeoxycholic Acid co-treated with Glycodeoxycholic Acid co-treated with Glycocholic Acid co-treated with Tartrazine] results in decreased expression of ABCC2 mRNA (PMID 33819548)
- [Cyclosporine co-treated with Glycochenodeoxycholic Acid co-treated with Deoxycholic Acid co-treated with Chenodeoxycholic Acid co-treated with Glycodeoxycholic Acid co-treated with Glycocholic Acid] results in decreased expression of ABCC3 mRNA (PMID 32152650)
- [Glycochenodeoxycholic Acid co-treated with Deoxycholic Acid co-treated with Chenodeoxycholic Acid co-treated with Glycodeoxycholic Acid co-treated with Glycocholic Acid co-treated with 6-hydroxy-5-((p- sulfophenyl)azo)-2-naphthalenesulfonic acid disodium salt] results in decreased expression of ABCC3 mRNA (PMID 33819548)
- [Glycochenodeoxycholic Acid co-treated with Deoxycholic Acid co-treated with Chenodeoxycholic Acid co-treated with Glycodeoxycholic Acid co-treated with Glycocholic Acid co-treated with Acetaminophen] results in decreased expression of ABCC3 mRNA (PMID 33819548)
- [Glycochenodeoxycholic Acid co-treated with Deoxycholic Acid co-treated with Chenodeoxycholic Acid co-treated with Glycodeoxycholic Acid co-treated with Glycocholic Acid co-treated with Tartrazine] results in decreased expression of ABCC3 mRNA (PMID 33819548)
- [nefazodone co-treated with Glycochenodeoxycholic Acid co-treated with Deoxycholic Acid co-treated with Chenodeoxycholic Acid co-treated with Glycodeoxycholic Acid co-treated with Glycocholic Acid] results in decreased expression of ABCC3 mRNA (PMID 32152650)
- [Glycochenodeoxycholic Acid co-treated with Deoxycholic Acid co-treated with Chenodeoxycholic Acid co-treated with Glycodeoxycholic Acid co-treated with Glycocholic Acid co-treated with Acetaminophen] results in increased expression of ABCC4 mRNA (PMID 33819548)
- [Glycochenodeoxycholic Acid co-treated with Deoxycholic Acid co-treated with Chenodeoxycholic Acid co-treated with Glycodeoxycholic Acid co-treated with Glycocholic Acid co-treated with Tartrazine] results in increased expression of ABCC4 mRNA (PMID 33819548)
- [Glycochenodeoxycholic Acid co-treated with Deoxycholic Acid co-treated with Chenodeoxycholic Acid co-treated with Glycodeoxycholic Acid co-treated with Glycocholic Acid co-treated with Triclosan] results in increased expression of ABCC4 mRNA (PMID 33819548)
- [nefazodone co-treated with Glycochenodeoxycholic Acid co-treated with Deoxycholic Acid co-treated with Chenodeoxycholic Acid co-treated with Glycodeoxycholic Acid co-treated with Glycocholic Acid] results in increased expression of ABCC4 mRNA (PMID 32152650)
- [6-hydroxy-5-((p- sulfophenyl)azo)-2-naphthalenesulfonic acid disodium salt co-treated with Glycochenodeoxycholic Acid co-treated with Deoxycholic Acid co-treated with Chenodeoxycholic Acid co-treated with Glycodeoxycholic Acid co-treated with Glycocholic Acid] results in increased expression of ABCG1 mRNA (PMID 34589561)
- [Glycochenodeoxycholic Acid co-treated with Deoxycholic Acid co-treated with Chenodeoxycholic Acid co-treated with Glycodeoxycholic Acid co-treated with Glycocholic Acid co-treated with 6-hydroxy-5-((p- sulfophenyl)azo)-2-naphthalenesulfonic acid disodium salt] results in increased expression of ABCG2 mRNA (PMID 33819548)
- [Glycochenodeoxycholic Acid co-treated with Deoxycholic Acid co-treated with Chenodeoxycholic Acid co-treated with Glycodeoxycholic Acid co-treated with Glycocholic Acid co-treated with Atazanavir Sulfate] results in increased expression of ABCG2 mRNA (PMID 33819548)
- [Glycochenodeoxycholic Acid co-treated with Deoxycholic Acid co-treated with Chenodeoxycholic Acid co-treated with Glycodeoxycholic Acid co-treated with Glycocholic Acid co-treated with Cyclosporine] results in increased expression of ABCG2 mRNA (PMID 33819548)
- [Glycochenodeoxycholic Acid co-treated with Deoxycholic Acid co-treated with Chenodeoxycholic Acid co-treated with Glycodeoxycholic Acid co-treated with Glycocholic Acid co-treated with nefazodone] results in increased expression of ABCG2 mRNA (PMID 33819548)
- [Glycochenodeoxycholic Acid co-treated with Deoxycholic Acid co-treated with Chenodeoxycholic Acid co-treated with Glycodeoxycholic Acid co-treated with Glycocholic Acid co-treated with Tartrazine] results in decreased expression of ABCG2 mRNA (PMID 33819548)
- [Glycochenodeoxycholic Acid co-treated with Deoxycholic Acid co-treated with Chenodeoxycholic Acid co-treated with Glycodeoxycholic Acid co-treated with Glycocholic Acid co-treated with Acetaminophen] results in decreased expression of ABCG5 mRNA (PMID 33819548)
- [Glycochenodeoxycholic Acid co-treated with Deoxycholic Acid co-treated with Chenodeoxycholic Acid co-treated with Glycodeoxycholic Acid co-treated with Glycocholic Acid co-treated with Atazanavir Sulfate] results in decreased expression of ABCG5 mRNA (PMID 33819548)
- [Glycochenodeoxycholic Acid co-treated with Deoxycholic Acid co-treated with Chenodeoxycholic Acid co-treated with Glycodeoxycholic Acid co-treated with Glycocholic Acid co-treated with Cyclosporine] results in decreased expression of ABCG5 mRNA (PMID 33819548)
- [Glycochenodeoxycholic Acid co-treated with Deoxycholic Acid co-treated with Chenodeoxycholic Acid co-treated with Glycodeoxycholic Acid co-treated with Glycocholic Acid co-treated with nefazodone] results in decreased expression of ABCG5 mRNA (PMID 33819548)
- [Glycochenodeoxycholic Acid co-treated with Deoxycholic Acid co-treated with Chenodeoxycholic Acid co-treated with Glycodeoxycholic Acid co-treated with Glycocholic Acid co-treated with Tartrazine] results in decreased expression of ABCG5 mRNA (PMID 33819548)
- [Glycochenodeoxycholic Acid co-treated with Deoxycholic Acid co-treated with Chenodeoxycholic Acid co-treated with Glycodeoxycholic Acid co-treated with Glycocholic Acid co-treated with 6-hydroxy-5-((p- sulfophenyl)azo)-2-naphthalenesulfonic acid disodium salt] results in decreased expression of ABCG8 mRNA (PMID 33819548)
- [Glycochenodeoxycholic Acid co-treated with Deoxycholic Acid co-treated with Chenodeoxycholic Acid co-treated with Glycodeoxycholic Acid co-treated with Glycocholic Acid co-treated with Acetaminophen] results in decreased expression of ABCG8 mRNA (PMID 33819548)
- [Glycochenodeoxycholic Acid co-treated with Deoxycholic Acid co-treated with Chenodeoxycholic Acid co-treated with Glycodeoxycholic Acid co-treated with Glycocholic Acid co-treated with Atazanavir Sulfate] results in decreased expression of ABCG8 mRNA (PMID 33819548)
- [Glycochenodeoxycholic Acid co-treated with Deoxycholic Acid co-treated with Chenodeoxycholic Acid co-treated with Glycodeoxycholic Acid co-treated with Glycocholic Acid co-treated with Cyclosporine] results in decreased expression of ABCG8 mRNA (PMID 33819548)
- [Glycochenodeoxycholic Acid co-treated with Deoxycholic Acid co-treated with Chenodeoxycholic Acid co-treated with Glycodeoxycholic Acid co-treated with Glycocholic Acid co-treated with nefazodone] results in decreased expression of ABCG8 mRNA (PMID 33819548)
- [Glycochenodeoxycholic Acid co-treated with Deoxycholic Acid co-treated with Chenodeoxycholic Acid co-treated with Glycodeoxycholic Acid co-treated with Glycocholic Acid co-treated with Tartrazine] results in decreased expression of ABCG8 mRNA (PMID 33819548)
- [Triclosan co-treated with Glycochenodeoxycholic Acid co-treated with Deoxycholic Acid co-treated with Chenodeoxycholic Acid co-treated with Glycodeoxycholic Acid co-treated with Glycocholic Acid] results in decreased expression of ACOT12 mRNA (PMID 34589561)
- [Glycochenodeoxycholic Acid co-treated with Deoxycholic Acid co-treated with Chenodeoxycholic Acid co-treated with Glycodeoxycholic Acid co-treated with Glycocholic Acid co-treated with Acetaminophen] results in decreased expression of ACSL1 mRNA (PMID 33819548)
- [Glycochenodeoxycholic Acid co-treated with Deoxycholic Acid co-treated with Chenodeoxycholic Acid co-treated with Glycodeoxycholic Acid co-treated with Glycocholic Acid co-treated with Atazanavir Sulfate] results in decreased expression of ACSL1 mRNA (PMID 33819548)
- [Glycochenodeoxycholic Acid co-treated with Deoxycholic Acid co-treated with Chenodeoxycholic Acid co-treated with Glycodeoxycholic Acid co-treated with Glycocholic Acid co-treated with Cyclosporine] results in decreased expression of ACSL1 mRNA (PMID 33819548)
- [Glycochenodeoxycholic Acid co-treated with Deoxycholic Acid co-treated with Chenodeoxycholic Acid co-treated with Glycodeoxycholic Acid co-treated with Glycocholic Acid co-treated with nefazodone] results in decreased expression of ACSL1 mRNA (PMID 33819548)
- [Acetaminophen co-treated with Glycochenodeoxycholic Acid co-treated with Deoxycholic Acid co-treated with Chenodeoxycholic Acid co-treated with Glycodeoxycholic Acid co-treated with Glycocholic Acid] results in decreased expression of ACSM2A mRNA (PMID 34589561)
- [Tartrazine co-treated with Glycochenodeoxycholic Acid co-treated with Deoxycholic Acid co-treated with Chenodeoxycholic Acid co-treated with Glycodeoxycholic Acid co-treated with Glycocholic Acid] results in decreased expression of ACSM2A mRNA (PMID 34589561)
- [Triclosan co-treated with Glycochenodeoxycholic Acid co-treated with Deoxycholic Acid co-treated with Chenodeoxycholic Acid co-treated with Glycodeoxycholic Acid co-treated with Glycocholic Acid] results in decreased expression of ACSM3 mRNA (PMID 34589561)
- [Glycochenodeoxycholic Acid co-treated with Deoxycholic Acid co-treated with Chenodeoxycholic Acid co-treated with Glycodeoxycholic Acid co-treated with Glycocholic Acid co-treated with 6-hydroxy-5-((p- sulfophenyl)azo)-2-naphthalenesulfonic acid disodium salt] results in increased expression of ADGRG1 mRNA (PMID 33819548)
- [Glycochenodeoxycholic Acid co-treated with Deoxycholic Acid co-treated with Chenodeoxycholic Acid co-treated with Glycodeoxycholic Acid co-treated with Glycocholic Acid co-treated with Atazanavir Sulfate] results in increased expression of ADGRG1 mRNA (PMID 33819548)
- [Glycochenodeoxycholic Acid co-treated with Deoxycholic Acid co-treated with Chenodeoxycholic Acid co-treated with Glycodeoxycholic Acid co-treated with Glycocholic Acid co-treated with Cyclosporine] results in increased expression of ADGRG1 mRNA (PMID 33819548)
- [Glycochenodeoxycholic Acid co-treated with Deoxycholic Acid co-treated with Chenodeoxycholic Acid co-treated with Glycodeoxycholic Acid co-treated with Glycocholic Acid co-treated with nefazodone] results in increased expression of ADGRG1 mRNA (PMID 33819548)
- [Glycochenodeoxycholic Acid co-treated with Deoxycholic Acid co-treated with Chenodeoxycholic Acid co-treated with Glycodeoxycholic Acid co-treated with Glycocholic Acid co-treated with Tartrazine] results in increased expression of ADGRG1 mRNA (PMID 33819548)
- [Glycochenodeoxycholic Acid co-treated with Deoxycholic Acid co-treated with Chenodeoxycholic Acid co-treated with Glycodeoxycholic Acid co-treated with Glycocholic Acid] results in increased expression of ADGRG1 mRNA (PMID 33819548)
- [Acetaminophen co-treated with Glycochenodeoxycholic Acid co-treated with Deoxycholic Acid co-treated with Chenodeoxycholic Acid co-treated with Glycodeoxycholic Acid co-treated with Glycocholic Acid] results in decreased expression of ADH1A mRNA (PMID 34589561)
- [Tartrazine co-treated with Glycochenodeoxycholic Acid co-treated with Deoxycholic Acid co-treated with Chenodeoxycholic Acid co-treated with Glycodeoxycholic Acid co-treated with Glycocholic Acid] results in decreased expression of ADH1A mRNA (PMID 34589561)
- [Acetaminophen co-treated with Glycochenodeoxycholic Acid co-treated with Deoxycholic Acid co-treated with Chenodeoxycholic Acid co-treated with Glycodeoxycholic Acid co-treated with Glycocholic Acid] results in decreased expression of ADH1B mRNA (PMID 34589561)
- [Triclosan co-treated with Glycochenodeoxycholic Acid co-treated with Deoxycholic Acid co-treated with Chenodeoxycholic Acid co-treated with Glycodeoxycholic Acid co-treated with Glycocholic Acid] results in decreased expression of ADH1B mRNA (PMID 34589561)
- [Glycochenodeoxycholic Acid co-treated with Deoxycholic Acid co-treated with Chenodeoxycholic Acid co-treated with Glycodeoxycholic Acid co-treated with Glycocholic Acid co-treated with 6-hydroxy-5-((p- sulfophenyl)azo)-2-naphthalenesulfonic acid disodium salt] results in decreased expression of ADH1C mRNA (PMID 33819548)
- [Glycochenodeoxycholic Acid co-treated with Deoxycholic Acid co-treated with Chenodeoxycholic Acid co-treated with Glycodeoxycholic Acid co-treated with Glycocholic Acid co-treated with Acetaminophen] results in decreased expression of ADH1C mRNA (PMID 33819548)
- [Glycochenodeoxycholic Acid co-treated with Deoxycholic Acid co-treated with Chenodeoxycholic Acid co-treated with Glycodeoxycholic Acid co-treated with Glycocholic Acid co-treated with Atazanavir Sulfate] results in decreased expression of ADH1C mRNA (PMID 33819548)
- [Glycochenodeoxycholic Acid co-treated with Deoxycholic Acid co-treated with Chenodeoxycholic Acid co-treated with Glycodeoxycholic Acid co-treated with Glycocholic Acid co-treated with Cyclosporine] results in decreased expression of ADH1C mRNA (PMID 33819548)
- [Glycochenodeoxycholic Acid co-treated with Deoxycholic Acid co-treated with Chenodeoxycholic Acid co-treated with Glycodeoxycholic Acid co-treated with Glycocholic Acid co-treated with nefazodone] results in decreased expression of ADH1C mRNA (PMID 33819548)
- [Glycochenodeoxycholic Acid co-treated with Deoxycholic Acid co-treated with Chenodeoxycholic Acid co-treated with Glycodeoxycholic Acid co-treated with Glycocholic Acid co-treated with Tartrazine] results in decreased expression of ADH1C mRNA (PMID 33819548)
- [Glycochenodeoxycholic Acid co-treated with Deoxycholic Acid co-treated with Chenodeoxycholic Acid co-treated with Glycodeoxycholic Acid co-treated with Glycocholic Acid] results in decreased expression of ADH1C mRNA (PMID 33819548, 34589561)
- [Triclosan co-treated with Glycochenodeoxycholic Acid co-treated with Deoxycholic Acid co-treated with Chenodeoxycholic Acid co-treated with Glycodeoxycholic Acid co-treated with Glycocholic Acid] results in decreased expression of ADH1C mRNA (PMID 34589561)
- [6-hydroxy-5-((p- sulfophenyl)azo)-2-naphthalenesulfonic acid disodium salt co-treated with Glycochenodeoxycholic Acid co-treated with Deoxycholic Acid co-treated with Chenodeoxycholic Acid co-treated with Glycodeoxycholic Acid co-treated with Glycocholic Acid] results in decreased expression of ADH4 mRNA (PMID 34589561)
- [Acetaminophen co-treated with Glycochenodeoxycholic Acid co-treated with Deoxycholic Acid co-treated with Chenodeoxycholic Acid co-treated with Glycodeoxycholic Acid co-treated with Glycocholic Acid] results in decreased expression of ADH4 mRNA (PMID 34589561)
- [Glycochenodeoxycholic Acid co-treated with Deoxycholic Acid co-treated with Chenodeoxycholic Acid co-treated with Glycodeoxycholic Acid co-treated with Glycocholic Acid co-treated with 6-hydroxy-5-((p- sulfophenyl)azo)-2-naphthalenesulfonic acid disodium salt] results in decreased expression of ADH4 mRNA (PMID 33819548)
- [Glycochenodeoxycholic Acid co-treated with Deoxycholic Acid co-treated with Chenodeoxycholic Acid co-treated with Glycodeoxycholic Acid co-treated with Glycocholic Acid co-treated with Acetaminophen] results in decreased expression of ADH4 mRNA (PMID 33819548)
- [Glycochenodeoxycholic Acid co-treated with Deoxycholic Acid co-treated with Chenodeoxycholic Acid co-treated with Glycodeoxycholic Acid co-treated with Glycocholic Acid co-treated with Atazanavir Sulfate] results in decreased expression of ADH4 mRNA (PMID 33819548)
- [Glycochenodeoxycholic Acid co-treated with Deoxycholic Acid co-treated with Chenodeoxycholic Acid co-treated with Glycodeoxycholic Acid co-treated with Glycocholic Acid co-treated with Cyclosporine] results in decreased expression of ADH4 mRNA (PMID 33819548)
- [Glycochenodeoxycholic Acid co-treated with Deoxycholic Acid co-treated with Chenodeoxycholic Acid co-treated with Glycodeoxycholic Acid co-treated with Glycocholic Acid co-treated with nefazodone] results in decreased expression of ADH4 mRNA (PMID 33819548)
- [Glycochenodeoxycholic Acid co-treated with Deoxycholic Acid co-treated with Chenodeoxycholic Acid co-treated with Glycodeoxycholic Acid co-treated with Glycocholic Acid co-treated with Tartrazine] results in decreased expression of ADH4 mRNA (PMID 33819548)
- [Glycochenodeoxycholic Acid co-treated with Deoxycholic Acid co-treated with Chenodeoxycholic Acid co-treated with Glycodeoxycholic Acid co-treated with Glycocholic Acid] results in decreased expression of ADH4 mRNA (PMID 33819548, 34589561)
- [Tartrazine co-treated with Glycochenodeoxycholic Acid co-treated with Deoxycholic Acid co-treated with Chenodeoxycholic Acid co-treated with Glycodeoxycholic Acid co-treated with Glycocholic Acid] results in decreased expression of ADH4 mRNA (PMID 34589561)
- [Triclosan co-treated with Glycochenodeoxycholic Acid co-treated with Deoxycholic Acid co-treated with Chenodeoxycholic Acid co-treated with Glycodeoxycholic Acid co-treated with Glycocholic Acid] results in decreased expression of ADH4 mRNA (PMID 34589561)
- [Glycochenodeoxycholic Acid co-treated with Deoxycholic Acid co-treated with Chenodeoxycholic Acid co-treated with Glycodeoxycholic Acid co-treated with Glycocholic Acid co-treated with 6-hydroxy-5-((p- sulfophenyl)azo)-2-naphthalenesulfonic acid disodium salt] results in decreased expression of ADH6 mRNA (PMID 33819548)
- [Glycochenodeoxycholic Acid co-treated with Deoxycholic Acid co-treated with Chenodeoxycholic Acid co-treated with Glycodeoxycholic Acid co-treated with Glycocholic Acid co-treated with Acetaminophen] results in decreased expression of ADH6 mRNA (PMID 33819548)
- [Glycochenodeoxycholic Acid co-treated with Deoxycholic Acid co-treated with Chenodeoxycholic Acid co-treated with Glycodeoxycholic Acid co-treated with Glycocholic Acid co-treated with Atazanavir Sulfate] results in decreased expression of ADH6 mRNA (PMID 33819548)
- [Glycochenodeoxycholic Acid co-treated with Deoxycholic Acid co-treated with Chenodeoxycholic Acid co-treated with Glycodeoxycholic Acid co-treated with Glycocholic Acid co-treated with Cyclosporine] results in decreased expression of ADH6 mRNA (PMID 33819548)
- [Glycochenodeoxycholic Acid co-treated with Deoxycholic Acid co-treated with Chenodeoxycholic Acid co-treated with Glycodeoxycholic Acid co-treated with Glycocholic Acid co-treated with nefazodone] results in decreased expression of ADH6 mRNA (PMID 33819548)
- [Glycochenodeoxycholic Acid co-treated with Deoxycholic Acid co-treated with Chenodeoxycholic Acid co-treated with Glycodeoxycholic Acid co-treated with Glycocholic Acid co-treated with Tartrazine] results in decreased expression of ADH6 mRNA (PMID 33819548)
- [Glycochenodeoxycholic Acid co-treated with Deoxycholic Acid co-treated with Chenodeoxycholic Acid co-treated with Glycodeoxycholic Acid co-treated with Glycocholic Acid] results in decreased expression of ADH6 mRNA (PMID 33819548)
- [6-hydroxy-5-((p- sulfophenyl)azo)-2-naphthalenesulfonic acid disodium salt co-treated with Glycochenodeoxycholic Acid co-treated with Deoxycholic Acid co-treated with Chenodeoxycholic Acid co-treated with Glycodeoxycholic Acid co-treated with Glycocholic Acid] results in decreased expression of AFM mRNA (PMID 34589561)
- [Acetaminophen co-treated with Glycochenodeoxycholic Acid co-treated with Deoxycholic Acid co-treated with Chenodeoxycholic Acid co-treated with Glycodeoxycholic Acid co-treated with Glycocholic Acid] results in decreased expression of AFM mRNA (PMID 34589561)
- [Tartrazine co-treated with Glycochenodeoxycholic Acid co-treated with Deoxycholic Acid co-treated with Chenodeoxycholic Acid co-treated with Glycodeoxycholic Acid co-treated with Glycocholic Acid] results in decreased expression of AFM mRNA (PMID 34589561)
- [Glycochenodeoxycholic Acid co-treated with Deoxycholic Acid co-treated with Chenodeoxycholic Acid co-treated with Glycodeoxycholic Acid co-treated with Glycocholic Acid] results in decreased expression of AGXT2 mRNA (PMID 34589561)
- [6-hydroxy-5-((p- sulfophenyl)azo)-2-naphthalenesulfonic acid disodium salt co-treated with Glycochenodeoxycholic Acid co-treated with Deoxycholic Acid co-treated with Chenodeoxycholic Acid co-treated with Glycodeoxycholic Acid co-treated with Glycocholic Acid] results in decreased expression of AHSG mRNA (PMID 34589561)
- [Acetaminophen co-treated with Glycochenodeoxycholic Acid co-treated with Deoxycholic Acid co-treated with Chenodeoxycholic Acid co-treated with Glycodeoxycholic Acid co-treated with Glycocholic Acid] results in decreased expression of AHSG mRNA (PMID 34589561)
- [Tartrazine co-treated with Glycochenodeoxycholic Acid co-treated with Deoxycholic Acid co-treated with Chenodeoxycholic Acid co-treated with Glycodeoxycholic Acid co-treated with Glycocholic Acid] results in decreased expression of AHSG mRNA (PMID 34589561)
- [Cyclosporine co-treated with Glycochenodeoxycholic Acid co-treated with Deoxycholic Acid co-treated with Chenodeoxycholic Acid co-treated with Glycodeoxycholic Acid co-treated with Glycocholic Acid] results in decreased expression of AKR1A1 mRNA (PMID 32152650)
- [6-hydroxy-5-((p- sulfophenyl)azo)-2-naphthalenesulfonic acid disodium salt co-treated with Glycochenodeoxycholic Acid co-treated with Deoxycholic Acid co-treated with Chenodeoxycholic Acid co-treated with Glycodeoxycholic Acid co-treated with Glycocholic Acid] results in increased expression of AKR1C1 mRNA (PMID 34589561)
- [Tartrazine co-treated with Glycochenodeoxycholic Acid co-treated with Deoxycholic Acid co-treated with Chenodeoxycholic Acid co-treated with Glycodeoxycholic Acid co-treated with Glycocholic Acid] results in increased expression of AKR1C1 mRNA (PMID 34589561)
